Pathway figure: Summary and model of synergistic myocardial infarct size reduction by IPC in cardiac-specific SOCS3-deficient mice
Paper: SOCS3 deficiency in cardiomyocytes elevates sensitivity of ischemic preconditioning that synergistically ameliorates myocardial ischemia reperfusion injury. Shoichiro Nohara, et al. PLoS One. 2021;16(7):e0254712. PMC8297769, F7
Candidate Homo sapiens genes, from OCR of the figure and alias matching: EPO, SOCS3, STAT3

Caption: Cardiac IPC, induced by repeated non-lethal ischemia and reperfusion of coronary artery, activates the renal EPO pathway. EPO is produced and released, and binds to myocardial EPO receptors, thus possibly activating the cardioprotective STAT3 signaling pathway. In the myocardium of WT mice, cardiac IPC-induced STAT3 activation was suppressed by SOCS3. In contrast, in the myocardium of SOCS3-CKO mice, cardiac IPC-induced STAT3 activation was enhanced and prolonged, thus synergistically preventing myocardial infarction after I/R. IPC, ischemic preconditioning; EPO, erythropoietin; WT, wild-type; I/R, ischemia reperfusion.
